A compound

[Properties]
- Formula: C13H19NO3S
- Exact mass: 269.1086
- Mol weight: 269.3599

The compound described above: Fenothiocarb sulfoxide
KEGG compound C11085

[Cross-references]
- CAS: 103614-75-1
- PubChem: 13267
- ChEBI: 5007
- NIKKAJI: J2.788.529B
